Deacylation: reactions of human microbiome metabolites

Source: MiMeDB, the Microbial Metabolites Database

Reactions (main precursor => main product)
CL(12:0/14:0/14:1(9Z)/30:0) => 2-MLCL(12:0/0:0/14:1(9Z)/30:0); enzyme: Cardiolipin-specific deacylase 1, mitochondrial; found in 2 microbes, among them Saccharomyces cerevisiae, Schizosaccharomyces pombe; source RHEA
CL(12:0/14:0/15:0/23:1(11Z)) => 2-MLCL(12:0/0:0/15:0/23:1(11Z)); enzyme: Cardiolipin-specific deacylase 1, mitochondrial; found in 2 microbes, among them Saccharomyces cerevisiae, Schizosaccharomyces pombe; source RHEA
CL(12:0/14:0/15:0/23:1(9Z)) => 2-MLCL(12:0/0:0/15:0/23:1(9Z)); enzyme: Cardiolipin-specific deacylase 1, mitochondrial; found in 2 microbes, among them Saccharomyces cerevisiae, Schizosaccharomyces pombe; source RHEA
CL(12:0/14:0/15:0/25:0) => 2-MLCL(12:0/0:0/15:0/25:0); enzyme: Cardiolipin-specific deacylase 1, mitochondrial; found in 2 microbes, among them Saccharomyces cerevisiae, Schizosaccharomyces pombe; source RHEA
CL(12:0/14:0/15:0/25:1(11Z)) => 2-MLCL(12:0/0:0/15:0/25:1(11Z)); enzyme: Cardiolipin-specific deacylase 1, mitochondrial; found in 2 microbes, among them Saccharomyces cerevisiae, Schizosaccharomyces pombe; source RHEA
CL(12:0/14:0/15:0/25:1(9Z)) => 2-MLCL(12:0/0:0/15:0/25:1(9Z)); enzyme: Cardiolipin-specific deacylase 1, mitochondrial; found in 2 microbes, among them Saccharomyces cerevisiae, Schizosaccharomyces pombe; source RHEA
CL(12:0/14:0/15:0/27:0) => 2-MLCL(12:0/0:0/15:0/27:0); enzyme: Cardiolipin-specific deacylase 1, mitochondrial; found in 2 microbes, among them Saccharomyces cerevisiae, Schizosaccharomyces pombe; source RHEA
CL(12:0/14:0/15:0/27:1(11Z)) => 2-MLCL(12:0/0:0/15:0/27:1(11Z)); enzyme: Cardiolipin-specific deacylase 1, mitochondrial; found in 2 microbes, among them Saccharomyces cerevisiae, Schizosaccharomyces pombe; source RHEA
CL(12:0/14:0/15:0/27:1(9Z)) => 2-MLCL(12:0/0:0/15:0/27:1(9Z)); enzyme: Cardiolipin-specific deacylase 1, mitochondrial; found in 2 microbes, among them Saccharomyces cerevisiae, Schizosaccharomyces pombe; source RHEA
CL(12:0/14:0/15:0/29:0) => 2-MLCL(12:0/0:0/15:0/29:0); enzyme: Cardiolipin-specific deacylase 1, mitochondrial; found in 2 microbes, among them Saccharomyces cerevisiae, Schizosaccharomyces pombe; source RHEA
CL(12:0/14:0/15:1(11Z)/23:1(11Z)) => 2-MLCL(12:0/0:0/15:1(11Z)/23:1(11Z)); enzyme: Cardiolipin-specific deacylase 1, mitochondrial; found in 2 microbes, among them Saccharomyces cerevisiae, Schizosaccharomyces pombe; source RHEA
CL(12:0/14:0/15:1(11Z)/23:1(9Z)) => 2-MLCL(12:0/0:0/15:1(11Z)/23:1(9Z)); enzyme: Cardiolipin-specific deacylase 1, mitochondrial; found in 2 microbes, among them Saccharomyces cerevisiae, Schizosaccharomyces pombe; source RHEA
CL(12:0/14:0/15:1(11Z)/25:0) => 2-MLCL(12:0/0:0/15:1(11Z)/25:0); enzyme: Cardiolipin-specific deacylase 1, mitochondrial; found in 2 microbes, among them Saccharomyces cerevisiae, Schizosaccharomyces pombe; source RHEA
CL(12:0/14:0/15:1(11Z)/25:1(11Z)) => 2-MLCL(12:0/0:0/15:1(11Z)/25:1(11Z)); enzyme: Cardiolipin-specific deacylase 1, mitochondrial; found in 2 microbes, among them Saccharomyces cerevisiae, Schizosaccharomyces pombe; source RHEA
CL(12:0/14:0/15:1(11Z)/25:1(9Z)) => 2-MLCL(12:0/0:0/15:1(11Z)/25:1(9Z)); enzyme: Cardiolipin-specific deacylase 1, mitochondrial; found in 2 microbes, among them Saccharomyces cerevisiae, Schizosaccharomyces pombe; source RHEA
CL(12:0/14:0/15:1(11Z)/27:0) => 2-MLCL(12:0/0:0/15:1(11Z)/27:0); enzyme: Cardiolipin-specific deacylase 1, mitochondrial; found in 2 microbes, among them Saccharomyces cerevisiae, Schizosaccharomyces pombe; source RHEA
CL(12:0/14:0/15:1(11Z)/27:1(11Z)) => 2-MLCL(12:0/0:0/15:1(11Z)/27:1(11Z)); enzyme: Cardiolipin-specific deacylase 1, mitochondrial; found in 2 microbes, among them Saccharomyces cerevisiae, Schizosaccharomyces pombe; source RHEA
CL(12:0/14:0/15:1(11Z)/27:1(9Z)) => 2-MLCL(12:0/0:0/15:1(11Z)/27:1(9Z)); enzyme: Cardiolipin-specific deacylase 1, mitochondrial; found in 2 microbes, among them Saccharomyces cerevisiae, Schizosaccharomyces pombe; source RHEA
CL(12:0/14:0/15:1(11Z)/29:0) => 2-MLCL(12:0/0:0/15:1(11Z)/29:0); enzyme: Cardiolipin-specific deacylase 1, mitochondrial; found in 2 microbes, among them Saccharomyces cerevisiae, Schizosaccharomyces pombe; source RHEA
CL(12:0/14:0/15:1(9Z)/23:1(11Z)) => 2-MLCL(12:0/0:0/15:1(9Z)/23:1(11Z)); enzyme: Cardiolipin-specific deacylase 1, mitochondrial; found in 2 microbes, among them Saccharomyces cerevisiae, Schizosaccharomyces pombe; source RHEA
CL(12:0/14:0/15:1(9Z)/23:1(9Z)) => 2-MLCL(12:0/0:0/15:1(9Z)/23:1(9Z)); enzyme: Cardiolipin-specific deacylase 1, mitochondrial; found in 2 microbes, among them Saccharomyces cerevisiae, Schizosaccharomyces pombe; source RHEA
CL(12:0/14:0/15:1(9Z)/25:0) => 2-MLCL(12:0/0:0/15:1(9Z)/25:0); enzyme: Cardiolipin-specific deacylase 1, mitochondrial; found in 2 microbes, among them Saccharomyces cerevisiae, Schizosaccharomyces pombe; source RHEA
CL(12:0/14:0/15:1(9Z)/25:1(11Z)) => 2-MLCL(12:0/0:0/15:1(9Z)/25:1(11Z)); enzyme: Cardiolipin-specific deacylase 1, mitochondrial; found in 2 microbes, among them Saccharomyces cerevisiae, Schizosaccharomyces pombe; source RHEA
CL(12:0/14:0/15:1(9Z)/25:1(9Z)) => 2-MLCL(12:0/0:0/15:1(9Z)/25:1(9Z)); enzyme: Cardiolipin-specific deacylase 1, mitochondrial; found in 2 microbes, among them Saccharomyces cerevisiae, Schizosaccharomyces pombe; source RHEA
CL(12:0/14:0/15:1(9Z)/27:0) => 2-MLCL(12:0/0:0/15:1(9Z)/27:0); enzyme: Cardiolipin-specific deacylase 1, mitochondrial; found in 2 microbes, among them Saccharomyces cerevisiae, Schizosaccharomyces pombe; source RHEA
CL(12:0/14:0/15:1(9Z)/27:1(11Z)) => 2-MLCL(12:0/0:0/15:1(9Z)/27:1(11Z)); enzyme: Cardiolipin-specific deacylase 1, mitochondrial; found in 2 microbes, among them Saccharomyces cerevisiae, Schizosaccharomyces pombe; source RHEA
CL(12:0/14:0/15:1(9Z)/27:1(9Z)) => 2-MLCL(12:0/0:0/15:1(9Z)/27:1(9Z)); enzyme: Cardiolipin-specific deacylase 1, mitochondrial; found in 2 microbes, among them Saccharomyces cerevisiae, Schizosaccharomyces pombe; source RHEA
CL(12:0/14:0/15:1(9Z)/29:0) => 2-MLCL(12:0/0:0/15:1(9Z)/29:0); enzyme: Cardiolipin-specific deacylase 1, mitochondrial; found in 2 microbes, among them Saccharomyces cerevisiae, Schizosaccharomyces pombe; source RHEA
CL(12:0/14:0/16:0/16:0) => 2-MLCL(12:0/0:0/16:0/16:0); enzyme: Cardiolipin-specific deacylase 1, mitochondrial; found in 2 microbes, among them Saccharomyces cerevisiae, Schizosaccharomyces pombe; source RHEA
CL(12:0/14:0/16:0/18:0) => 2-MLCL(12:0/0:0/16:0/18:0); enzyme: Cardiolipin-specific deacylase 1, mitochondrial; found in 2 microbes, among them Saccharomyces cerevisiae, Schizosaccharomyces pombe; source RHEA
CL(12:0/14:0/16:0/18:1(11Z)) => 2-MLCL(12:0/0:0/16:0/18:1(11Z)); enzyme: Cardiolipin-specific deacylase 1, mitochondrial; found in 2 microbes, among them Saccharomyces cerevisiae, Schizosaccharomyces pombe; source RHEA
CL(12:0/14:0/16:0/18:1(9Z)) => 2-MLCL(12:0/0:0/16:0/18:1(9Z)); enzyme: Cardiolipin-specific deacylase 1, mitochondrial; found in 2 microbes, among them Saccharomyces cerevisiae, Schizosaccharomyces pombe; source RHEA
CL(12:0/14:0/16:0/20:0) => 2-MLCL(12:0/0:0/16:0/20:0); enzyme: Cardiolipin-specific deacylase 1, mitochondrial; found in 2 microbes, among them Saccharomyces cerevisiae, Schizosaccharomyces pombe; source RHEA
CL(12:0/14:0/16:0/20:1(11Z)) => 2-MLCL(12:0/0:0/16:0/20:1(11Z)); enzyme: Cardiolipin-specific deacylase 1, mitochondrial; found in 2 microbes, among them Saccharomyces cerevisiae, Schizosaccharomyces pombe; source RHEA
CL(12:0/14:0/16:0/20:1(13Z)) => 2-MLCL(12:0/0:0/16:0/20:1(13Z)); enzyme: Cardiolipin-specific deacylase 1, mitochondrial; found in 2 microbes, among them Saccharomyces cerevisiae, Schizosaccharomyces pombe; source RHEA
CL(12:0/14:0/16:0/22:0) => 2-MLCL(12:0/0:0/16:0/22:0); enzyme: Cardiolipin-specific deacylase 1, mitochondrial; found in 2 microbes, among them Saccharomyces cerevisiae, Schizosaccharomyces pombe; source RHEA
CL(12:0/14:0/16:0/22:1(11Z)) => 2-MLCL(12:0/0:0/16:0/22:1(11Z)); enzyme: Cardiolipin-specific deacylase 1, mitochondrial; found in 2 microbes, among them Saccharomyces cerevisiae, Schizosaccharomyces pombe; source RHEA
CL(12:0/14:0/16:0/22:1(9Z)) => 2-MLCL(12:0/0:0/16:0/22:1(9Z)); enzyme: Cardiolipin-specific deacylase 1, mitochondrial; found in 2 microbes, among them Saccharomyces cerevisiae, Schizosaccharomyces pombe; source RHEA
CL(12:0/14:0/16:0/24:0) => 2-MLCL(12:0/0:0/16:0/24:0); enzyme: Cardiolipin-specific deacylase 1, mitochondrial; found in 2 microbes, among them Saccharomyces cerevisiae, Schizosaccharomyces pombe; source RHEA
CL(12:0/14:0/16:0/24:1(11Z)) => 2-MLCL(12:0/0:0/16:0/24:1(11Z)); enzyme: Cardiolipin-specific deacylase 1, mitochondrial; found in 2 microbes, among them Saccharomyces cerevisiae, Schizosaccharomyces pombe; source RHEA
CL(12:0/14:0/16:0/24:1(9Z)) => 2-MLCL(12:0/0:0/16:0/24:1(9Z)); enzyme: Cardiolipin-specific deacylase 1, mitochondrial; found in 2 microbes, among them Saccharomyces cerevisiae, Schizosaccharomyces pombe; source RHEA
CL(12:0/14:0/16:0/26:0) => 2-MLCL(12:0/0:0/16:0/26:0); enzyme: Cardiolipin-specific deacylase 1, mitochondrial; found in 2 microbes, among them Saccharomyces cerevisiae, Schizosaccharomyces pombe; source RHEA
CL(12:0/14:0/16:0/26:1(11Z)) => 2-MLCL(12:0/0:0/16:0/26:1(11Z)); enzyme: Cardiolipin-specific deacylase 1, mitochondrial; found in 2 microbes, among them Saccharomyces cerevisiae, Schizosaccharomyces pombe; source RHEA
CL(12:0/14:0/16:0/28:0) => 2-MLCL(12:0/0:0/16:0/28:0); enzyme: Cardiolipin-specific deacylase 1, mitochondrial; found in 2 microbes, among them Saccharomyces cerevisiae, Schizosaccharomyces pombe; source RHEA
CL(12:0/14:0/16:0/28:1(11Z)) => 2-MLCL(12:0/0:0/16:0/28:1(11Z)); enzyme: Cardiolipin-specific deacylase 1, mitochondrial; found in 2 microbes, among them Saccharomyces cerevisiae, Schizosaccharomyces pombe; source RHEA
CL(12:0/14:0/16:0/30:0) => 2-MLCL(12:0/0:0/16:0/30:0); enzyme: Cardiolipin-specific deacylase 1, mitochondrial; found in 2 microbes, among them Saccharomyces cerevisiae, Schizosaccharomyces pombe; source RHEA
CL(12:0/14:0/16:1(11Z)/18:0) => 2-MLCL(12:0/0:0/16:1(11Z)/18:0); enzyme: Cardiolipin-specific deacylase 1, mitochondrial; found in 2 microbes, among them Saccharomyces cerevisiae, Schizosaccharomyces pombe; source RHEA
CL(12:0/14:0/16:1(11Z)/18:1(11Z)) => 2-MLCL(12:0/0:0/16:1(11Z)/18:1(11Z)); enzyme: Cardiolipin-specific deacylase 1, mitochondrial; found in 2 microbes, among them Saccharomyces cerevisiae, Schizosaccharomyces pombe; source RHEA
CL(12:0/14:0/16:1(11Z)/18:1(9Z)) => 2-MLCL(12:0/0:0/16:1(11Z)/18:1(9Z)); enzyme: Cardiolipin-specific deacylase 1, mitochondrial; found in 2 microbes, among them Saccharomyces cerevisiae, Schizosaccharomyces pombe; source RHEA
CL(12:0/14:0/16:1(11Z)/20:0) => 2-MLCL(12:0/0:0/16:1(11Z)/20:0); enzyme: Cardiolipin-specific deacylase 1, mitochondrial; found in 2 microbes, among them Saccharomyces cerevisiae, Schizosaccharomyces pombe; source RHEA
CL(12:0/14:0/16:1(11Z)/20:1(11Z)) => 2-MLCL(12:0/0:0/16:1(11Z)/20:1(11Z)); enzyme: Cardiolipin-specific deacylase 1, mitochondrial; found in 2 microbes, among them Saccharomyces cerevisiae, Schizosaccharomyces pombe; source RHEA
CL(12:0/14:0/16:1(11Z)/20:1(13Z)) => 2-MLCL(12:0/0:0/16:1(11Z)/20:1(13Z)); enzyme: Cardiolipin-specific deacylase 1, mitochondrial; found in 2 microbes, among them Saccharomyces cerevisiae, Schizosaccharomyces pombe; source RHEA
CL(12:0/14:0/16:1(11Z)/22:0) => 2-MLCL(12:0/0:0/16:1(11Z)/22:0); enzyme: Cardiolipin-specific deacylase 1, mitochondrial; found in 2 microbes, among them Saccharomyces cerevisiae, Schizosaccharomyces pombe; source RHEA
CL(12:0/14:0/16:1(11Z)/22:1(11Z)) => 2-MLCL(12:0/0:0/16:1(11Z)/22:1(11Z)); enzyme: Cardiolipin-specific deacylase 1, mitochondrial; found in 2 microbes, among them Saccharomyces cerevisiae, Schizosaccharomyces pombe; source RHEA
CL(12:0/14:0/16:1(11Z)/22:1(9Z)) => 2-MLCL(12:0/0:0/16:1(11Z)/22:1(9Z)); enzyme: Cardiolipin-specific deacylase 1, mitochondrial; found in 2 microbes, among them Saccharomyces cerevisiae, Schizosaccharomyces pombe; source RHEA
CL(12:0/14:0/16:1(11Z)/24:0) => 2-MLCL(12:0/0:0/16:1(11Z)/24:0); enzyme: Cardiolipin-specific deacylase 1, mitochondrial; found in 2 microbes, among them Saccharomyces cerevisiae, Schizosaccharomyces pombe; source RHEA
CL(12:0/14:0/16:1(11Z)/24:1(11Z)) => 2-MLCL(12:0/0:0/16:1(11Z)/24:1(11Z)); enzyme: Cardiolipin-specific deacylase 1, mitochondrial; found in 2 microbes, among them Saccharomyces cerevisiae, Schizosaccharomyces pombe; source RHEA
CL(12:0/14:0/16:1(11Z)/24:1(9Z)) => 2-MLCL(12:0/0:0/16:1(11Z)/24:1(9Z)); enzyme: Cardiolipin-specific deacylase 1, mitochondrial; found in 2 microbes, among them Saccharomyces cerevisiae, Schizosaccharomyces pombe; source RHEA
CL(12:0/14:0/16:1(11Z)/26:0) => 2-MLCL(12:0/0:0/16:1(11Z)/26:0); enzyme: Cardiolipin-specific deacylase 1, mitochondrial; found in 2 microbes, among them Saccharomyces cerevisiae, Schizosaccharomyces pombe; source RHEA
CL(12:0/14:0/16:1(11Z)/26:1(11Z)) => 2-MLCL(12:0/0:0/16:1(11Z)/26:1(11Z)); enzyme: Cardiolipin-specific deacylase 1, mitochondrial; found in 2 microbes, among them Saccharomyces cerevisiae, Schizosaccharomyces pombe; source RHEA
CL(12:0/14:0/16:1(11Z)/28:0) => 2-MLCL(12:0/0:0/16:1(11Z)/28:0); enzyme: Cardiolipin-specific deacylase 1, mitochondrial; found in 2 microbes, among them Saccharomyces cerevisiae, Schizosaccharomyces pombe; source RHEA
CL(12:0/14:0/16:1(11Z)/28:1(11Z)) => 2-MLCL(12:0/0:0/16:1(11Z)/28:1(11Z)); enzyme: Cardiolipin-specific deacylase 1, mitochondrial; found in 2 microbes, among them Saccharomyces cerevisiae, Schizosaccharomyces pombe; source RHEA
CL(12:0/14:0/16:1(11Z)/30:0) => 2-MLCL(12:0/0:0/16:1(11Z)/30:0); enzyme: Cardiolipin-specific deacylase 1, mitochondrial; found in 2 microbes, among them Saccharomyces cerevisiae, Schizosaccharomyces pombe; source RHEA
CL(12:0/14:0/16:1(9Z)/18:0) => 2-MLCL(12:0/0:0/16:1(9Z)/18:0); enzyme: Cardiolipin-specific deacylase 1, mitochondrial; found in 2 microbes, among them Saccharomyces cerevisiae, Schizosaccharomyces pombe; source RHEA
CL(12:0/14:0/16:1(9Z)/18:1(11Z)) => 2-MLCL(12:0/0:0/16:1(9Z)/18:1(11Z)); enzyme: Cardiolipin-specific deacylase 1, mitochondrial; found in 2 microbes, among them Saccharomyces cerevisiae, Schizosaccharomyces pombe; source RHEA
CL(12:0/14:0/16:1(9Z)/18:1(9Z)) => 2-MLCL(12:0/0:0/16:1(9Z)/18:1(9Z)); enzyme: Cardiolipin-specific deacylase 1, mitochondrial; found in 2 microbes, among them Saccharomyces cerevisiae, Schizosaccharomyces pombe; source RHEA
CL(12:0/14:0/16:1(9Z)/20:0) => 2-MLCL(12:0/0:0/16:1(9Z)/20:0); enzyme: Cardiolipin-specific deacylase 1, mitochondrial; found in 2 microbes, among them Saccharomyces cerevisiae, Schizosaccharomyces pombe; source RHEA
CL(12:0/14:0/16:1(9Z)/20:1(11Z)) => 2-MLCL(12:0/0:0/16:1(9Z)/20:1(11Z)); enzyme: Cardiolipin-specific deacylase 1, mitochondrial; found in 2 microbes, among them Saccharomyces cerevisiae, Schizosaccharomyces pombe; source RHEA
CL(12:0/14:0/16:1(9Z)/20:1(13Z)) => 2-MLCL(12:0/0:0/16:1(9Z)/20:1(13Z)); enzyme: Cardiolipin-specific deacylase 1, mitochondrial; found in 2 microbes, among them Saccharomyces cerevisiae, Schizosaccharomyces pombe; source RHEA
CL(12:0/14:0/16:1(9Z)/22:0) => 2-MLCL(12:0/0:0/16:1(9Z)/22:0); enzyme: Cardiolipin-specific deacylase 1, mitochondrial; found in 2 microbes, among them Saccharomyces cerevisiae, Schizosaccharomyces pombe; source RHEA
CL(12:0/14:0/16:1(9Z)/22:1(11Z)) => 2-MLCL(12:0/0:0/16:1(9Z)/22:1(11Z)); enzyme: Cardiolipin-specific deacylase 1, mitochondrial; found in 2 microbes, among them Saccharomyces cerevisiae, Schizosaccharomyces pombe; source RHEA
CL(12:0/14:0/16:1(9Z)/22:1(9Z)) => 2-MLCL(12:0/0:0/16:1(9Z)/22:1(9Z)); enzyme: Cardiolipin-specific deacylase 1, mitochondrial; found in 2 microbes, among them Saccharomyces cerevisiae, Schizosaccharomyces pombe; source RHEA
CL(12:0/14:0/16:1(9Z)/24:0) => 2-MLCL(12:0/0:0/16:1(9Z)/24:0); enzyme: Cardiolipin-specific deacylase 1, mitochondrial; found in 2 microbes, among them Saccharomyces cerevisiae, Schizosaccharomyces pombe; source RHEA
CL(12:0/14:0/16:1(9Z)/24:1(11Z)) => 2-MLCL(12:0/0:0/16:1(9Z)/24:1(11Z)); enzyme: Cardiolipin-specific deacylase 1, mitochondrial; found in 2 microbes, among them Saccharomyces cerevisiae, Schizosaccharomyces pombe; source RHEA
CL(12:0/14:0/16:1(9Z)/24:1(9Z)) => 2-MLCL(12:0/0:0/16:1(9Z)/24:1(9Z)); enzyme: Cardiolipin-specific deacylase 1, mitochondrial; found in 2 microbes, among them Saccharomyces cerevisiae, Schizosaccharomyces pombe; source RHEA
CL(12:0/14:0/16:1(9Z)/26:0) => 2-MLCL(12:0/0:0/16:1(9Z)/26:0); enzyme: Cardiolipin-specific deacylase 1, mitochondrial; found in 2 microbes, among them Saccharomyces cerevisiae, Schizosaccharomyces pombe; source RHEA
CL(12:0/14:0/16:1(9Z)/26:1(11Z)) => 2-MLCL(12:0/0:0/16:1(9Z)/26:1(11Z)); enzyme: Cardiolipin-specific deacylase 1, mitochondrial; found in 2 microbes, among them Saccharomyces cerevisiae, Schizosaccharomyces pombe; source RHEA
CL(12:0/14:0/16:1(9Z)/28:0) => 2-MLCL(12:0/0:0/16:1(9Z)/28:0); enzyme: Cardiolipin-specific deacylase 1, mitochondrial; found in 2 microbes, among them Saccharomyces cerevisiae, Schizosaccharomyces pombe; source RHEA
CL(12:0/14:0/16:1(9Z)/28:1(11Z)) => 2-MLCL(12:0/0:0/16:1(9Z)/28:1(11Z)); enzyme: Cardiolipin-specific deacylase 1, mitochondrial; found in 2 microbes, among them Saccharomyces cerevisiae, Schizosaccharomyces pombe; source RHEA
CL(12:0/14:0/16:1(9Z)/30:0) => 2-MLCL(12:0/0:0/16:1(9Z)/30:0); enzyme: Cardiolipin-specific deacylase 1, mitochondrial; found in 2 microbes, among them Saccharomyces cerevisiae, Schizosaccharomyces pombe; source RHEA